MNXR99943: Beta-galactosidase, lysosomal

Reaction: D-Galactose + core 6 = F1alpha + H2O
Not balanced or not checked.

The same reaction in each source database:
- BiGG GALASE19ly (Beta-galactosidase, lysosomal): Core6 g + D-Galactose = F1alpha + H2O H2O
